Target: sphingomyelin synthase 2
Class: enzyme
Family: Sphingomyelin synthase
Genes: human SGMS2; mouse Sgms2; rat Sgms2

Ligands:
compound D24 [PMID: 24374347] (inhibitor, inhibition; pIC50 4.9; human; PMID 24374347)
sphingomyelin synthase 2 inhibitor 15w (inhibitor, inhibition, selective; pIC50 7.0; human; PMID 30074791)